Reaction: Lactoyl-CoA + Acetate <=> (S)-Lactate + Acetyl-CoA
KEGG reaction R05508

## Equation
Lactoyl-CoA + Acetate <=> (S)-Lactate + Acetyl-CoA

## Compounds
Acetyl-CoA (C00024, C23H38N7O17P3S)
Acetate (C00033, C2H4O2)
(S)-Lactate (C00186, C3H6O3)
Lactoyl-CoA (C00827, C24H40N7O18P3S)

## Substrate-product pairs
Acetyl-CoA / Acetate (RC00012)
(S)-Lactate / Lactoyl-CoA (RC00137)

## Pathways
Styrene degradation (map00643)
Microbial metabolism in diverse environments (map01120)

## Enzymes
propionate CoA-transferase (EC 2.8.3.1)

## Orthologs
propionate CoA-transferase (pct, K01026)

## Comment
propionate CoA-transferase
